Curated lipid reactions of one Homo sapiens enzyme (SwissLipids):

1. 2 H+ + calcidiol + O2 + 2 reduced [adrenodoxin] => calcitriol + H2O + 2 oxidized [adrenodoxin] (RHEA:20574)
2. 25-hydroxyvitamin D2 + O2 + 2 reduced [adrenodoxin] + 2 H+ => 2 oxidized [adrenodoxin] + H2O + 1alpha,25-dihydroxyvitamin D2 (RHEA:49049)
3. O2 + secalciferol + 2 reduced [adrenodoxin] + 2 H+ => calcitetrol + H2O + 2 oxidized [adrenodoxin] (RHEA:49065)
4. 25-hydroxy-24-oxocalciol + 2 H+ + 2 reduced [adrenodoxin] + O2 => H2O + (1S)-1,25-dihydroxy-24-oxocalciol + 2 oxidized [adrenodoxin] (RHEA:49069)

Together, these records describe CYP27B1 (25-hydroxyvitamin D-1 alpha hydroxylase, mitochondrial, O15528), Homo sapiens.